# asparagine synthetase II (Asparagine synthetase B [glutamine-hydrolyzing], asnB, UniProt P22106)

Organism: Escherichia coli K-12
EC: 6.3.5.4
Copies in the complex: 2

## Reactions catalysed
Adenosine triphosphate + L-Aspartic acid + L-Glutamine + Water => Adenosine monophosphate + Pyrophosphate + L-Asparagine + L-Glutamic acid

## Function
Involved in asparagine synthase (glutamine-hydrolyzing) activity. ATP + L-aspartate + L-glutamine + H(2)O = AMP + diphosphate + L-asparagine + L-glutamate.